BioModels BIOMD0000001018: Bakshi2020 - Properdin model of alternative pathway of complement system

Organism: Homo sapiens
Publication: PMID 32062771
Annotated as: GO:0045087, PW:0000505, GO:0030451

This model is based on the publication: "Mathematical Modelling of Alternative Pathway of Complement System". Suruchi Bakshi, Fraser Cunningham, Eva-Maria Nichols, Marta Biedzka-Sarek, Jessica Neisen, Sebastien Petit-Frere, Christina Bessant, Loveleena Bansal, Lambertus A Peletier, Stefano Zamuner, Piet H van der Graaf DOI: 10.1007/s11538-020-00708-z
Comment:
Correction to the original manuscript is accessible here
Model schematics in Figure 3 and parameter d4 were corrected.
Abstract: The complement system (CS) is an integral part of innate immunity and can be activated via three different pathways. The alternative pathway (AP) has a central role in the function of the CS. The AP of complement system is implicated in several human disease pathologies. In the absence of triggers, the AP exists in a time-invariant resting state (physiological steady state). It is capable of rapid, potent and transient activation response upon challenge with a trigger. Previous models of AP have focused on the activation response. In order to understand the molecular machinery necessary for AP activation and regulation -of a physiological steady state, we built parsimonious AP models using experimentally supported kinetic parameters. The models further allowed us to test quantitative roles played by negative and positive regulators of the pathway in order to test hypotheses regarding their mechanisms of action, thus providing more insight into the complex regulation of AP.

Compartments: Fluid_phase (size 1) BTO:0000131

Species
- C3: initial 6; PR:000004900
- C3b: initial 0; PR:000004900; PR:000019178
- C3bB_closed: initial 0; PR:000019178; PR:000005374
- C3bB_open: initial 0; PR:000005374; PR:000019178
- C3bBb: initial 0; PR:000019178; PR:000019308; NCIT:C17123
- C3bBbH: initial 0; PR:000005378; PR:000019178; PR:000019308
- Bb: initial 0; PR:000005374; PR:000019308
- Factor_H: initial 3; PR:000005378
- Factor_B: initial 2; PR:000005374
- C3bH: initial 0; PR:000005378; PR:000019178
- Factor_I: initial 0.4; PR:000005384; NCIT:C17123
- iC3b: initial 0; PR:000019178
- Factor_D: initial 0.08; NCIT:C17123; PR:000005376
- Properdin: initial 0.3; PR:000005387
- C3bBP_closed: initial 0; PR:000005374; PR:000005387; PR:000019178
- C3bBP_open: initial 0; PR:000005374; PR:000005387; PR:000019178
- C3bBbP: initial 0; PR:000019178; PR:000005387; PR:000019308
- C3bP: initial 0; PR:000019178; PR:000005387
- C3b_total: initial 0; fixed; PR:000005387; PR:000004900; PR:000019178
- C3bB_closed_total: initial 0; fixed; PR:000019178; PR:000005374; PR:000005387
- C3bB_open_total: initial 0; fixed; PR:000005374; PR:000005387; PR:000019178
- C3bBb_total: initial 0; fixed; PR:000019308; PR:000005387; PR:000019178; NCIT:C17123

Reactions
1. C3_hydrolysis: C3 => C3b
   modifiers: C3bBb (raises the rate), C3bBbP (raises the rate)
   rate = Fluid_phase * Rate_Law_for_C3_hydrolysis(k1, C3, k2, C3bBb, k3, C3bBbP)
   GO:0002020
2. C3bB_formation: C3b + Factor_B <=> C3bB_closed
   rate = Fluid_phase * (k4 * C3b * Factor_B - k5 * C3bB_closed)
   GO:0005488
3. C3bB_conformational_change: C3bB_closed <=> C3bB_open
   rate = Fluid_phase * (k9 * C3bB_closed - k10 * C3bB_open)
4. C3_convertase_formation: C3bB_open => C3bBb
   modifiers: Factor_D (raises the rate), C3bBP_open (lowers the rate)
   rate = Fluid_phase * Rate_Law_for_C3_convertase_formation(k7, Factor_D, C3bB_open, k8, C3bBP_open)
   GO:0002020
5. Factor_H_binding_C3_convertase: C3bBb + Factor_H <=> C3bBbH
   rate = Fluid_phase * (k25 * C3bBb * Factor_H - k16 * C3bBbH)
   GO:0005488
6. Factor_H_induced_ C3_convertase_decay: C3bBbH => C3b + Bb + Factor_H
   rate = Fluid_phase * k21 * C3bBbH
   GO:0045957
7. C3_convertase_decay: C3bBb => C3b + Bb
   rate = Fluid_phase * k6 * C3bBb
8. Factor_H_binding_C3b: C3b + Factor_H <=> C3bH
   rate = Fluid_phase * (k15 * C3b * Factor_H - k16 * C3bH)
   GO:0005488
9. C3b_inactivation: C3bH => iC3b + Factor_H
   modifier: Factor_I (raises the rate)
   rate = Fluid_phase * Rate_Law_for_C3b_inactivation(k19, C3bH, Factor_I, k20)
   GO:0002020, GO:0045957
10. C3_synthesis: (nothing) => C3
   rate = Fluid_phase * Constant_flux__irreversible(ks1)
11. C3_degradation: C3 => (nothing)
   rate = Fluid_phase * d1 * C3
12. Factor_B_synthesis: (nothing) => Factor_B
   rate = Fluid_phase * Constant_flux__irreversible(ks2)
13. Factor_B_degradation: Factor_B => (nothing)
   rate = Fluid_phase * d2 * Factor_B
14. Factor_H_synthesis: (nothing) => Factor_H
   rate = Fluid_phase * Constant_flux__irreversible(ks3)
15. Factor_H_degradation: Factor_H => (nothing)
   rate = Fluid_phase * d3 * Factor_H
16. C3bP_association: C3b + Properdin <=> C3bP
   rate = Fluid_phase * (k13 * C3b * Properdin - k14 * C3bP)
   GO:0005488, GO:0045958
17. C3bBP_formation: C3bP + Factor_B <=> C3bBP_open
   rate = Fluid_phase * (k4 * C3bP * Factor_B - k5 * C3bBP_open)
   GO:0005488
18. C3bBP_conformational_change: C3bBP_closed <=> C3bBP_open
   rate = Fluid_phase * (k9 * C3bBP_closed - k10 * C3bBP_open)
19. C3bBbP_formation: C3bBP_open => C3bBbP
   modifiers: Factor_D (raises the rate), C3bB_open (lowers the rate)
   rate = Fluid_phase * Rate_Law_for_C3bBbP_formation(k7, Factor_D, C3bBP_open, k8, C3bB_open)
   GO:0002020
20. C3bBbP_dissociation: C3bBbP <=> C3bBb + Properdin
   rate = Fluid_phase * (k18 * C3bBbP - k17 * C3bBb * Properdin)
21. C3bBbP_decay: C3bBbP => C3b + Bb + Properdin
   rate = Fluid_phase * k22 * C3bBbP
22. C3bBP_closed_association: C3bB_closed + Properdin <=> C3bBP_closed
   rate = Fluid_phase * (k23 * C3bB_closed * Properdin - k14 * C3bBP_closed)
   GO:0045958, GO:0005488
23. C3bBP_open_assocation: C3bB_open + Properdin <=> C3bBP_open
   rate = Fluid_phase * (k24 * C3bB_open * Properdin - k14 * C3bBP_open)
   GO:0045958, GO:0005488
24. Properdin_synthesis: (nothing) => Properdin
   rate = Fluid_phase * Constant_flux__irreversible(ks4)
25. Properdin_degradation: Properdin => (nothing)
   rate = Fluid_phase * d4 * Properdin

Rules and equations
- C3bBb_total = C3bBb + C3bBbP
- C3b_total = C3b + C3bP
- C3bB_open_total = C3bB_open + C3bBP_open
- C3bB_closed_total = C3bB_closed + C3bBP_closed
- k17 = k13
- k24 = k13
- k23 = k13
- k25 = k15

Functions
- Constant_flux__irreversible(v) = v
- Rate_Law_for_C3_hydrolysis(k1, C3, k2, C3bBb, k3, C3bBbP) = k1 * C3 + k2 * (C3bBb + C3bBbP) * C3 / (k3 + C3)
- Rate_Law_for_C3_convertase_formation(k7, FD, C3bB_open, k8, C3bBP_open) = k7 * FD * C3bB_open / (k8 + C3bB_open + C3bBP_open)
- Rate_Law_for_C3bBbP_formation(k7, FD, C3bBP_open, k8, C3bB_open) = k7 * FD * C3bBP_open / (k8 + C3bB_open + C3bBP_open)
- Rate_Law_for_C3b_inactivation(k19, C3bH, FI, k20) = k19 * C3bH * FI / (k20 + C3bH)

Parameters
k1 = 0.0001 1/min; k2 = 107 1/min; k3 = 5.86 umol; k4 = 0.816 1/(umol*min); k5 = 6.9 1/min; k6 = 0.46 1/min; k7 = 130 1/min; k8 = 0.72 umol; k9 = 0.33 1/min; k10 = 0.1068 1/min; k15 = 312 1/(umol*min); k16 = 195 1/min
k19 = 78 1/min; k20 = 0.25 umol; k21 = 0.832 1/min; ks1 = 0.00316 umol/min; ks2 = 0.000798 umol/min; d1 = 0.000392 1/min; d2 = 0.000333 1/min; ks3 = 0.00067 umol/min; d3 = 0.00022 1/min; k13 = 0.87 1/(umol*min); k14 = 0.03 1/min; k22 = 0.023 1/min
k18 = 0.028 1/min; ks4 = 7e-05 umol/min; d4 = 0.00016 1/min